One subsystem of iNJ661, a genome-scale metabolic model of Mycobacterium tuberculosis H37Rv: 41 reactions and 19 genes.

1. Orotate phosphoribosyltransferase, EC 2.4.2.10
   Orotidine 5'-phosphate + Diphosphate ⇌ Orotate + 5-Phospho-alpha-D-ribose 1-diphosphate  (cytosol)
   Genes: pyrE [Rv0382c]

2. DHORD3, EC 1.3.3.1
   (S)-Dihydroorotate + Menaquinone 6 ⇌ Menaquinol 6 + Orotate  (cytosol)
   Genes: pyrD [Rv2139]

3. Uracil phosphoribosyltransferase, EC 2.4.2.9
   5-Phospho-alpha-D-ribose 1-diphosphate + Uracil → Diphosphate + UMP  (cytosol)
   Genes: upp [Rv3309c]

4. UMP kinase, EC 2.7.4.4, 2.7.4.22, 2.7.4.14
   ATP + UMP ⇌ ADP + UDP  (cytosol)
   Genes: cmk [Rv1712]

5. 5'-nucleotidase (UMP), EC 3.1.3.5
   H2O + UMP → Phosphate + Uridine  (cytosol)

6. Uridine kinase (GTP:Uridine), EC 2.7.1.48
   GTP + Uridine → GDP + H+ + UMP  (cytosol)

7. 5'-nucleotidase (CMP), EC 3.1.3.5, 3.1.3.91
   CMP + H2O → Cytidine + Phosphate  (cytosol)

8. Cytidine deaminase, EC 3.5.4.5
   Cytidine + H2O + H+ → Ammonium + Uridine  (cytosol)
   Genes: cdd [Rv3315c]

9. Orotidine-5'-phosphate decarboxylase, EC 4.1.1.23
   H+ + Orotidine 5'-phosphate → CO2 + UMP  (cytosol)
   Genes: pyrF [Rv1385]

10. Nucleoside diphosphate kinase  ATPIDP, EC 2.7.4.6
   ATP + IDP ⇌ ADP + ITP  (cytosol)
   Genes: ndkA [Rv2445c]

11. Nucleoside-diphosphate kinase (ATP:dADP), EC 2.7.4.6
   ATP + DADP ⇌ ADP + DATP  (cytosol)
   Genes: ndkA [Rv2445c]

12. Nucleoside-diphosphate kinase (ATP:dGDP), EC 2.7.4.6
   ATP + DGDP ⇌ ADP + DGTP  (cytosol)
   Genes: ndkA [Rv2445c]

13. Nucleoside-diphosphate kinase (ATP:UDP), EC 2.7.4.6
   ATP + UDP ⇌ ADP + UTP  (cytosol)
   Genes: ndkA [Rv2445c]

14. Ribonucleoside triphosphate reductase  UTP, EC 1.17.4.2
   Reduced thioredoxin + UTP → DUTP + H2O + Oxidized thioredoxin  (cytosol)

15. Nucleoside-diphosphate kinase (ATP:dUDP), EC 2.7.4.6
   ATP + DUDP ⇌ ADP + DUTP  (cytosol)
   Genes: ndkA [Rv2445c]

16. DUTP diphosphatase, EC 3.6.1.-, 3.6.1.23, 3.6.1.9
   DUTP + H2O → DUMP + H+ + Diphosphate  (cytosol)
   Genes: dut [Rv2697c]

17. Thymidylate synthase, EC 2.1.1.45
   DUMP + 5,10-Methylenetetrahydrofolate → 7,8-Dihydrofolate + DTMP  (cytosol)
   Genes: thyX [Rv2754c] or thyA [Rv2764c]

18. DTMP kinase, EC 2.7.4.13, 2.7.4.12, 2.7.4.9
   ATP + DTMP ⇌ ADP + DTDP  (cytosol)
   Genes: tmk [Rv3247c]

19. Nucleoside-diphosphate kinase (ATP:dTDP), EC 2.7.4.6
   ATP + DTDP ⇌ ADP + DTTP  (cytosol)
   Genes: ndkA [Rv2445c]

20. Uridylate kinase (dUMP), EC 2.7.4.13, 2.7.4.4, 2.7.4.9
   ATP + DUMP ⇌ ADP + DUDP  (cytosol)

21. 5'-nucleotidase (dUMP), EC 3.1.3.5, 3.1.3.89
   DUMP + H2O → Deoxyuridine + Phosphate  (cytosol)

22. Deoxyuridine phosphorylase, EC 2.4.2.3, 2.4.2.1, 2.4.2.4, 2.4.2.2
   Deoxyuridine + Phosphate ⇌ 2-Deoxy-D-ribose 1-phosphate + Uracil  (cytosol)

23. YUMP synthetase
   Alpha-D-Ribose 5-phosphate + Uracil ⇌ H2O + Pseudouridine 5 phosphate  (cytosol)
   Genes: truA [Rv3455c] and truB [Rv2793c]

24. Deoxyuridine kinase (ATP:Deoxyuridine), EC 2.7.1.145, 2.7.1.21
   ATP + Deoxyuridine → ADP + DUMP + H+  (cytosol)

25. Thioredoxin reductase (NADPH), EC 1.8.1.9, 1.6.4.5
   H+ + NADPH + Oxidized thioredoxin → NADP+ + Reduced thioredoxin  (cytosol)
   Genes: trxB2 [Rv3913]

26. CTP synthase (glutamine), EC 6.3.4.2
   ATP + L-Glutamine + H2O + UTP → ADP + CTP + L-Glutamate + 2 H+ + Phosphate  (cytosol)
   Genes: pyrG [Rv1699]

27. Nucleoside triphosphate pyrophosphorylase (ctp), EC 3.6.1.8, 3.6.1.9, 3.6.1.65
   CTP + H2O → CMP + H+ + Diphosphate  (cytosol)

28. Nucleoside-diphosphate kinase (ATP:CDP), EC 2.7.4.6
   ATP + CDP ⇌ ADP + CTP  (cytosol)
   Genes: ndkA [Rv2445c]

29. DCTP deaminase, EC 3.5.4.13
   CTP + H2O + H+ → Ammonium + UTP  (cytosol)
   Genes: dcd [Rv0321]

30. CTP synthase  NH3, EC 6.3.4.2
   ATP + Ammonium + UTP → ADP + CTP + 2 H+ + Phosphate  (cytosol)
   Genes: pyrG [Rv1699]

31. Nucleoside-diphosphate kinase (ATP:GDP), EC 2.7.4.6
   ATP + GDP ⇌ ADP + GTP  (cytosol)
   Genes: ndkA [Rv2445c]

32. Cytidylate kinase (dCMP), EC 2.7.4.13, 2.7.4.14, 2.7.4.25
   ATP + DCMP ⇌ ADP + DCDP  (cytosol)
   Genes: cmk [Rv1712]

33. Nucleoside-diphosphate kinase (ATP:dCDP), EC 2.7.4.6
   ATP + DCDP ⇌ ADP + DCTP  (cytosol)
   Genes: ndkA [Rv2445c]

34. DCTP deaminase, EC 3.5.4.13
   DCTP + H2O + H+ → DUTP + Ammonium  (cytosol)
   Genes: dcd [Rv0321]

35. Cytidylate kinase (CMP), EC 2.7.4.25, 2.7.4.14
   ATP + CMP ⇌ ADP + CDP  (cytosol)
   Genes: cmk [Rv1712]

36. Dihydroorotase, EC 3.5.2.3
   (S)-Dihydroorotate + H2O ⇌ N-Carbamoyl-L-aspartate + H+  (cytosol)
   Genes: pyrC [Rv1381]

37. Dihydroorotic acid (menaquinone-8)
   (S)-Dihydroorotate + Menaquinone 8 → Menaquinol 8 + Orotate  (cytosol)
   Genes: pyrD [Rv2139]

38. Dihydoorotic acid dehydrogenase (quinone8)
   (S)-Dihydroorotate + Ubiquinone-8 → Orotate + Ubiquinol-8  (cytosol)
   Genes: pyrD [Rv2139]

39. Deoxycytidine deaminase, EC 3.5.4.5
   Deoxycytidine + H2O + H+ → Deoxyuridine + Ammonium  (cytosol)

40. Carbamoyl-phosphate synthase (glutamine-hydrolysing), EC 6.3.5.5
   2 ATP + L-Glutamine + H2O + Bicarbonate → 2 ADP + Carbamoyl phosphate + L-Glutamate + 2 H+ + Phosphate  (cytosol)
   Genes: carA [Rv1383]

41. Aspartate carbamoyltransferase, EC 2.1.3.2
   L-Aspartate + Carbamoyl phosphate → N-Carbamoyl-L-aspartate + H+ + Phosphate  (cytosol)
   Genes: pyrB [Rv1380]

Subsystem: Pyrimidine Metabolism